Regulon: ecpR regulon
Organism: Escherichia coli K-12 MG1655
Source: CoryneRegNet 7
Regulator gene: b0294, DNA-binding transcriptional dual regulator MatA

Activated targets (2):
- ecpA (b0293), common pilus major subunit: experimental (RegulonDB)
- ecpR (b0294), DNA-binding transcriptional dual regulator MatA: experimental (RegulonDB)

Repressed targets (6):
Operon starting at b1892
  - flhD (b1892), DNA-binding transcriptional dual regulator FlhD: experimental (RegulonDB)
  - flhC (b1891), DNA-binding transcriptional dual regulator FlhC: experimental (RegulonDB)
Operon starting at b1922
  - fliA (b1922), RNA polymerase sigma factor FliA: experimental (RegulonDB)
  - fliZ (b1921), DNA-binding transcriptional regulator FliZ: experimental (RegulonDB)
  - tcyJ (b1920), cystine ABC transporter periplasmic binding protein: experimental (RegulonDB)
- fliC (b1923), flagellar filament structural protein: experimental (RegulonDB)
